Reaction: Nonanoyl CoA + diphosphate + AMP = nonanoate + ATP + CoA
Not balanced or not checked.

The same reaction in each source database:
- BiGG: AMP C10H12N5O7P + Diphosphate + Nonanoyl CoA = ATP C10H12N5O13P3 + Coenzyme A + Nonanoate C9H17O2

Names: Fatty acid CoA ligase nonanoic acid

Source identifiers: BiGG FACOAL90i
MetaNetX MNXR157258
